Caption: Regulation of HIF-α via two pathways under normal oxygen levels (atmospheric oxygen level~21%). Left panel: Pathway (I)—PHD enzymes hydroxylate the prolyl (Pro) residue of HIF-α in ODDD domain, in the presence of oxygen, 2OG and Fe(II). Hydroxylated HIF-α is recognized by pVHL protein which labels the HIF-α to proteasomal degradation by ubiquitin protein. Degraded HIF-α is no longer able to activate the HIF system and thus the HIF system is downregulated under normal oxygen level. Right panel: Pathway (II)—FIH enzymes hydroxylate asparagine (Asn) residue of HIF-α in the CAD domain, in the presence of oxygen, 2OG and Fe(II). Hydroxylated HIF-α is blocked to interact with the essential transcriptional coactivator CBP/p300, thus silencing the HIF transcriptional ability and downregulate the HIF system. HIF = hypoxia-inducible factor; HIF-α = hypoxia-inducible factor α-subunit; HIF-β = hypoxia-inducible factor β-subunit; PAS = Per ARNT SIM domain; ODDD = oxygen-dependent degradation domain; CAD = C-terminal transactivation domain; PHD = prolyl hydroxylase; FIH = factor inhibiting HIF; 2OG = 2-oxoglutarate; Fe(II) = iron ferrous; Pro = prolyl; Asn = asparagine; pVHL = von Hippel Lindau protein; CBP/p300 Creb-binding protein/protein 300; HRE = hypoxia response elements.(Figure source: Tan, S.C., Cardiac Stem Cell Therapy for Infarcted Rat Hearts, in the Department of Physiology, Anatomy and Genetics. 2011, University of Oxford: Oxford. p. 226.) [].
Paper: Preconditioning Strategies to Enhance Neural Stem Cell-Based Therapy for Ischemic Stroke. Farah Amna Othman, et al. Brain Sci. 2020 Nov;10(11):893. PMC7700351, F4
Pathway figure: HIFA via two pathways under normal oxygen levels (atmospheric oxygen level~21%)
